thiamine phosphate synthase (Thiamine-phosphate pyrophosphorylase, thiE, UniProt P30137)

Organism: Escherichia coli K-12
Cofactors: Magnesium
EC: 2.5.1.3

Function
Involved in catalytic activity. Condenses 4-methyl-5-(beta-hydroxyethyl)thiazole monophosphate (THZ-P) and 2-methyl-4-amino-5-hydroxymethyl pyrimidine pyrophosphate (HMP-PP) to form thiamine monophosphate (TMP).

Reactions catalysed
4-amino-2-methyl-5-diphosphomethylpyrimidine + 2-((2R,5Z)-2-Carboxy-4-methylthiazol-5(2H)-ylidene)ethyl phosphate + Hydrogen Ion => Carbon dioxide + Pyrophosphate + Thiamine monophosphate